pathway: Regulation and Cell signaling

ModelSEED model template for microbial. Each reaction is followed by the functional roles that bring it into a model.

H2O + Pyruvate + Ubiquinone-8 => CO2 + Acetate + Ubiquinol-8 (rxn09167; conditional)
  requires: Pyruvate oxidase [ubiquinone, cytochrome] (EC 1.2.2.2) OR Pyruvate oxidase, CidC